Dazap2 (MGI:MGI:1344344)
GO-CAM causal activity model. Organism: Mus musculus.

Annotated activities:
- Dazap2 has protein binding; input Sox6 [physical interaction: PMID 14530442]
Other statements:
- Dazap2 (part of transcription regulator complex) [curator inference: PMID 14530442]